Equation: (R)-3-(indol-3-yl)lactoyl-CoA = (E)-3-(indol-3-yl)acryloyl-CoA + H2O
Left side:
- (R)-3-(indol-3-yl)lactoyl-CoA [(R)-3-(indol-3-yl)lactoyl-CoA(4−)]: CHEBI:143008; formula C32H41N8O18P3S, charge -4; SMILES CC(C)(COP(=O)([O-])OP(=O)([O-])OC[C@H]1O[C@@H](n2cnc3c(N)ncnc32)[C@H](O)[C@@H]1OP(=O)([O-])[O-])[C@@H](O)C(=O)NCCC(=O)NCCSC(=O)[C@H](O)Cc1c[nH]c2ccccc12
Right side:
- (E)-3-(indol-3-yl)acryloyl-CoA [(E)-3-(indol-3-yl)acryloyl-CoA(4−)]: CHEBI:143009; formula C32H39N8O17P3S, charge -4; SMILES CC(C)(COP(=O)([O-])OP(=O)([O-])OC[C@H]1O[C@@H](n2cnc3c(N)ncnc32)[C@H](O)[C@@H]1OP(=O)([O-])[O-])[C@@H](O)C(=O)NCCC(=O)NCCSC(=O)/C=C/c1c[nH]c2ccccc12
- H2O [water]: CHEBI:15377; formula H2O, charge 0; SMILES O
Reaction SMILES (left to right): CC(C)(COP(=O)([O-])OP(=O)([O-])OC[C@H]1O[C@@H](N2C=NC3=C2N=CN=C3N)[C@H](O)[C@@H]1OP(=O)([O-])[O-])[C@@H](O)C(=O)NCCC(=O)NCCSC(=O)[C@H](O)C/C1=C/NC2=CC=CC=C21>>CC(C)(COP(=O)([O-])OP(=O)([O-])OC[C@H]1O[C@@H](N2C=NC3=C2N=CN=C3N)[C@H](O)[C@@H]1OP(=O)([O-])[O-])[C@@H](O)C(=O)NCCC(=O)NCCSC(=O)/C=C/C1=C/NC2=CC=CC=C21.[H]O[H]
Status: approved, chemically balanced.

Enzymes curated in Swiss-Prot (2 proteins, 1 organisms):
- Clostridium sporogenes: fldC (Q93AL8; experimental; PMID:10849007, PMID:11967068); fldB (Q93AL9; experimental; PMID:10849007, PMID:11967068)

Literature: PMID:10849007, PMID:29168502, PMID:11967068, PMID:18337824, PMID:15374661

Enzyme classification: EC 4.2.1.175, (R)-3-(aryl)lactoyl-CoA dehydratase
Cross-references: MetaCyc RXN-19896; KEGG R12489
Rhea entry RHEA:60112.
